An enzyme

## Reaction
- (1) 2-iminobutanoate + H2O = 2-oxobutanoate + NH3
- (2) 2-iminopropanoate + H2O = pyruvate + NH3

## Reactions in KEGG
- 2-Iminobutanoate + H2O <=> 2-Oxobutanoate + Ammonia (R11098)
- 2-Iminopropanoate + H2O <=> Pyruvate + Ammonia (R11099)

## Substrates
- 2-iminobutanoate; H2O; 2-iminopropanoate

## Products
- 2-oxobutanoate; NH3; pyruvate

This enzyme is 2-iminobutanoate/2-iminopropanoate deaminase.
EC 3.5.99.10
Class: Hydrolases > Acting on carbon-nitrogen bonds, other than peptide bonds > In other compounds
Systematic name: 2-iminobutanoate aminohydrolase
Also called: yjgF (gene name); ridA (gene name); enamine/imine deaminase (ambiguous)

## Comment
- This enzyme, which has been found in all species and tissues examined, catalyses the hydrolytic deamination of imine intermediates formed by several types of pyridoxal-5'-phosphate-dependent dehydratases, such as EC 4.3.1.19, threonine ammonia-lyase and EC 4.3.1.17, L-serine ammonia-lyase. The reactions, which can occur spontaneously, are accelerated to minimize the cellular damage that could be caused by these reactive intermediates.

## Orthologs
- 2-iminobutanoate/2-iminopropanoate deaminase (ridA, tdcF, K09022): human RIDA; Arabidopsis AT3G20390; E. coli tdcF, ridA

## History
- EC 3.5.99.10 created 2014

## References
- Lambrecht JA et al. Conserved YjgF protein family deaminates reactive enamine/imine intermediates of pyridoxal 5'-phosphate (PLP)-dependent enzyme reactions. J Biol Chem 287:3454-61 (2012) PMID:22094463
